PetelenzKuehn_osmoadaptation_pfk2627D (BioModels BIOMD0000000604)

Organism: Saccharomyces cerevisiae
Publication: PMID 23762021
Annotated as: GO:0006973, GO:0061621, GO:0071470, GO:0006970

Compartments: intra (size 0.00025) GO:0005737, GO:0044424; extra (size 0.5) GO:0005576

Species
- glycerol_i: in intra; initial 0.0964062; CHEBI:17754; GO:0005622. Annotation conducted by the authors Annotation by ChEBI and GO is correct
- cin: in intra; initial 0.561972; CHEBI:25728; GO:0005622. Annotation conducted by the authors Annotation by ChEBI and GO is correct
- glucose_i: in intra; initial 2.65015; CHEBI:17234; GO:0005622. Annotation conducted by the authors Annotation by ChEBI and GO is correct
- G6P: in intra; initial 2.45092; CHEBI:17665; GO:0005622. Annotation conducted by the authors Annotation by ChEBI and GO is correct
- trehalose: in intra; initial 0.00516765; CHEBI:27082; GO:0005622. Annotation conducted by the authors Annotation by ChEBI and GO is correct However, the name is misleading, since all the other molecular species in the intracellular region are designated as _i but for this one it is missing.
- F16DP: in intra; initial 0.150231; CHEBI:16905; GO:0005622. Annotation conducted by the authors Annotation by ChEBI and GO is correct
- F26DP: in intra; initial 1.37848e-06; PubChem 105021; GO:0005622. Annotation conducted by the authors Annotation by PubChem-compound and GO is correct
- trioseP: in intra; initial 0.101303; PubChem 4643300; PubChem 729; GO:0005622. Annotation conducted by the authors Annotation by PubChem-compound and GO is correct
- Gpd1: in intra; initial 0.0470323; UniProt Q00055 GPD1; GO:0005622. Annotation conducted by the authors Annotation by UniProt and GO is correct
- pyruvate: in intra; initial 0.0140762; CHEBI:15361; GO:0005622. Annotation conducted by the authors Annotation by ChEBI and GO is correct
- acetate_i: in intra; initial 0.538048; CHEBI:30089; GO:0005622. Annotation conducted by the authors Annotation by ChEBI and GO is correct
- ethanol_i: in intra; initial 7.18007; CHEBI:16236; GO:0005622. Annotation conducted by the authors Annotation by ChEBI and GO is correct
- Hog1: in intra; initial 0.446281; UniProt P32485 HOG1. Annotation conducted by the authors Annotation by UniProt is correct
- Hog1PP: in intra; initial 0.00876526; UniProt P32485 HOG1. Annotation conducted by the authors Annotation by UniProt is correct
- Pfk2627a: in intra; initial 0; SGD S000005496; SGD S000001369. Annotation conducted by the authors Annotation by SGD is correct The S000005496 is for Pfk27 locus information The S000001369 is for Pfk26 locus information
- Pfk2627i: in intra; initial 0; SGD S000005496; SGD S000001369. Annotation conducted by the authors Annotation by SGD is correct The S000005496 is for Pfk27 locus information The S000001369 is for Pfk26 locus information
- AOG: in intra; initial 0.000709276; GO:0045941. Activator of Glycerol production - unknown factors regulating glycerol production
- gpd1mRNA: in intra; initial 0.00634662; SGD S000002180. Annotation conducted by the authors Annotation by SGD is correct
- stl1mRNA: in intra; initial 0.000939267; SGD S000002944. Annotation conducted by the authors Annotation by SGD is correct
- Stl1: in intra; initial 0.000102953; UniProt P39932 STL1. Annotation conducted by the authors Annotation by UniProt is correct
- AOGi: in intra; initial 0.00603531; GO:0045941. Activator of Glycerol production - unknown factors regulating glycerol production
- Fps1r: in intra; initial 1.68951; UniProt P23900 FPS1. Annotation conducted by the authors Annotatin by UniProt is correct
- biomass: in intra; initial 14.9245. No annotation because measurement
- cellvol: in intra; initial 0.00024. No annotation because measurement
- glycerol_e: in extra; initial 0.00236298; CHEBI:17754; GO:0005576. Annotation conducted by the authors Annotation by ChEBI and GO is correct
- glucose_e: in extra; initial 0.121324; CHEBI:17234; GO:0005576. Annotation conducted by the authors Annotation by ChEBI and GO is correct
- acetate_e: in extra; initial 0.00238146; CHEBI:30089; GO:0005576. Annotation conducted by the authors Annotation by ChEBI and GO is correct
- ethanol_e: in extra; initial 0.0121809; CHEBI:16236; GO:0005576. Annotation conducted by the authors Annotation by ChEBI and GO is correct
- trehalose_e: in extra; initial 0.000167326; CHEBI:27082; GO:0005576. Annotation conducted by the authors Annotation by ChEBI and GO is correct

Reactions
1. v1: glucose_e => glucose_i
   rate = Henri_Michaelis_Menten__irreversible__1(glucose_e, kv1_1, kv1_2)
   GO:0046323
2. v10: trehalose <=> trehalose_e
   rate = function_4_v10_1(CellSurface, kv10_1, kv10_2, trehalose, trehalose_e)
   GO:0015771
   Annotation conducted by the authors Annotation by GO is correct
3. v10Batch: (nothing) => trehalose_e
   rate = extra * function_4_v10Batch_1(cellnum, initcellnum, v10speed)
   GO:0051049
   Annotation conducted by the authors Annotation by GO is correct
4. v11: acetate_i <=> acetate_e
   rate = function_4_v11_1(CellSurface, acetate_e, acetate_i, kv11_1, kv11_2)
   GO:0006846
   Annotation conducted by the authors Annotation by GO is correct
5. v11Batch: (nothing) => acetate_e
   rate = extra * function_4_v11Batch_1(cellnum, initcellnum, v11speed)
   GO:0051049
   Annotation conducted by the authors Annotation by GO is correct
6. v12: ethanol_i <=> ethanol_e
   rate = function_4_v12_1(CellSurface, ethanol_e, ethanol_i, kv12_1, kv12_2)
   GO:0005215
   Annotation conducted by the authors Annotation by GO is correct
7. v12Batch: (nothing) => ethanol_e
   rate = extra * function_4_v12Batch_1(cellnum, initcellnum, v12speed)
   GO:0051049
   Annotation conducted by the authors Annotation by GO is correct
8. v13a: glycerol_i <=> glycerol_e
   modifier: Fps1r
   rate = function_4_v13a_1(CellSurface, Fps1r, glycerol_e, glycerol_i, kDiff, kv13a_1)
   with kDiff = 1
   GO:0015793
   Annotation conducted by the authors Annotation by GO is correct
9. v13aBatch: (nothing) => glycerol_e
   rate = extra * function_4_v13aBatch_1(cellnum, initcellnum, v13aspeed)
   GO:0051049
   Annotation conducted by the authors Annotation by GO is correct
10. v13b: glycerol_e => glycerol_i
   modifier: Stl1 (raises the rate)
   rate = function_4_v13b_1(Stl1, glycerol_e, kv13b_1, kv13b_2)
   GO:0015793
   Annotation conducted by the authors Annotation by GO is correct
11. v13bBatch: glycerol_e => (nothing)
   rate = extra * function_4_v13bBatch_1(cellnum, initcellnum, v13bspeed)
   GO:0051049
   Annotation conducted by the authors Annotation by GO is correct
12. v14: G6P => biomass
   modifier: cellvol
   rate = intra * function_4_v14_1(G6P, OsmoE, cellvol, kv14_1, kv14_2, kv14_3, kv14_4, kv14_5)
   GO:0016049
   Annotation conducted by the authors Annotation by GO is correct
13. v16f: Hog1 => Hog1PP
   rate = intra * function_4_v16f_1(Hog1, OsmoE, Vm, kv16f_1, kv16f_2, kv16f_3)
   GO:0016310
   Annotation conducted by the authors Annotation by GO is correct
14. v16r: Hog1PP => Hog1
   rate = intra * kv16r_1 * Hog1PP
   GO:0016311
   Annotation conducted by the authors Annotation by GO is correct
15. v17f: (nothing) => gpd1mRNA
   modifiers: Hog1PP (raises the rate), AOG (raises the rate)
   rate = intra * function_4_v17f_1(AOG, Hog1PP, kv17f_1, kv17f_2, kv17f_3, kv17f_4, kv17f_6, kx1, kx2)
   GO:0006350
   Annotation conducted by the authors Annotation by GO is correct
16. v17r: gpd1mRNA => (nothing)
   rate = intra * kv17r_1 * gpd1mRNA
   GO:0006402
   Annotation conducted by the authors Annotation by GO is correct
17. v18f: (nothing) => Gpd1
   modifier: gpd1mRNA (raises the rate)
   rate = intra * function_4_v18f_1(gpd1mRNA, kv18f_1)
   GO:0006412
   Annotation conducted by the authors Annotation by GO is correct
18. v18r: Gpd1 => (nothing)
   rate = intra * kv18r_1 * Gpd1
   GO:0030163
   Annotation conducted by the authors Annotation by GO is correct
19. v1Batch: glucose_e => (nothing)
   rate = extra * function_4_v1Batch_1(cellnum, initcellnum, v1speed)
   GO:0051049
   Annotation conducted by the authors Annotation by GO is correct
20. v2: glucose_i => G6P
   rate = intra * Henri_Michaelis_Menten__irreversible__2__1(glucose_i, kv2_1, kv2_2)
   GO:0004340
   Annotation conducted by the authors Annotation by GO is correct
21. v20f: (nothing) => stl1mRNA
   modifier: Hog1PP (raises the rate)
   rate = intra * function_4_v20f_1(Hog1PP, kv20f_1, kv20f_2, kv20f_3, kv20f_x)
   GO:0006350
   Annotation conducted by the authors Annotation by GO is correct
22. v20r: stl1mRNA => (nothing)
   rate = intra * kv20r_1 * stl1mRNA
   GO:0006402
   Annotation conducted by the authors Annotation by GO is correct
23. v21f: (nothing) => Stl1
   modifier: stl1mRNA (raises the rate)
   rate = intra * function_4_v21f_1(kv21f_1, stl1mRNA)
   GO:0006412
   Annotation conducted by the authors Annotation by GO is correct
24. v21r: Stl1 => (nothing)
   rate = intra * kv21r_1 * Stl1
   GO:0030163
   Annotation conducted by the authors Annotation by GO is correct
25. v22: (nothing) => Fps1r
   modifier: Hog1PP
   rate = intra * function_4_v22(Fps1r, Hog1PP, Turgor, kv22_1, kv22_2, kv22_3)
   GO:0051049
   Annotation conducted by the authors Annotation by GO is correct
26. v23f: AOGi => AOG
   rate = intra * function_4_v23f_1(AOGi, Vm, kv23f_1, kv23f_2, kv23f_3)
   GO:0043085
   Annotation conducted by the authors Annotation by GO is correct
27. v23r: AOG => AOGi
   rate = intra * kv23r_1 * AOG
   GO:0043086
   Annotation conducted by the authors Annotation by GO is correct
28. v3: 2 G6P <=> trehalose
   rate = intra * function_4_v3_1(G6P, kv3_1, kv3_2, kv3_3, kv3_4, trehalose)
   GO:0005992
   Annotation conducted by the authors Annotation by GO is correct
29. v4: G6P => F16DP
   modifier: F26DP (raises the rate)
   rate = intra * function_4_v4_1(F26DP, G6P, kv4_1, kv4_2, kv4_3, kv4_4, kv4_5)
   GO:0004347, GO:0003872
   Annotation conducted by the authors Annotation by GO is correct GO:0003872 production of F16DP GO:0004347 production of F26DP
30. v5: F16DP <=> 2 trioseP
   rate = intra * function_4_v5_1(F16DP, kv5_1, kv5_2, kv5_3, kv5_4, trioseP)
   GO:0004332
   Annotation conducted by the authors Annotation by GO is correct
31. v6: trioseP => glycerol_i
   modifier: Gpd1 (raises the rate)
   rate = intra * function_4_v6_1_1(Gpd1, kv6_1, kv6_2, kv6_3, trioseP)
   GO:0004367, GO:0043136
   Annotation conducted by the authors Annotation by GO is correct
32. v6b: trioseP => glycerol_i
   rate = intra * function_4_v6b_1_1(kv6b_4, kv6b_5, kv6b_x, trioseP)
   GO:0006114
   Annotation conducted by the authors Annotation by GO is correct
33. v7: trioseP => pyruvate
   rate = intra * Henri_Michaelis_Menten__irreversible__3__1(kv7_1, kv7_2, trioseP)
   GO:0042866
   Annotation conducted by the authors Annotation by GO is correct
34. v8: pyruvate => acetate_i
   rate = intra * Henri_Michaelis_Menten__irreversible__4__1(kv8_1, kv8_2, pyruvate)
   GO:0019413
   Annotation conducted by the authors Annotation by GO is correct
35. v9: pyruvate => ethanol_i
   rate = intra * Henri_Michaelis_Menten__irreversible__5__1(kv9_1, kv9_2, pyruvate)
   GO:0006115
   Annotation conducted by the authors Annotation by GO is correct
36. vVacetate_i: acetate_i => (nothing)
   modifier: cellvol
   rate = intra * function_4_vVacetate_i_1(acetate_i, cellvol, volchangespeed)
   GO:0008361
   Annotation conducted by the authors Annotation by GO is correct
37. vVcin: cin => (nothing)
   modifier: cellvol
   rate = intra * function_4_vVcin_1(cellvol, cin, volchangespeed)
   GO:0008361
   Annotation conducted by the authors Annotation by GO is correct
38. vVethanol_i: ethanol_i => (nothing)
   modifier: cellvol
   rate = intra * function_4_vVethanol_i_1(cellvol, ethanol_i, volchangespeed)
   GO:0008361
   Annotation conducted by the authors Annotation by GO is correct
39. vVF16DP: F16DP => (nothing)
   modifier: cellvol
   rate = intra * function_4_vVF16DP_1(F16DP, cellvol, volchangespeed)
   GO:0008361
   Annotation conducted by the authors Annotation by GO is correct
40. vVG6P: G6P => (nothing)
   modifier: cellvol
   rate = intra * function_4_vVG6P_1(G6P, cellvol, volchangespeed)
   GO:0008361
   Annotation conducted by the authors Annotation by GO is correct
41. vVgluci: glucose_i => (nothing)
   modifier: cellvol
   rate = intra * function_4_vVgluci_1(cellvol, glucose_i, volchangespeed)
   GO:0008361
   Annotation conducted by the authors Annotation by GO is correct
42. vVGpd1: Gpd1 => (nothing)
   modifier: cellvol
   rate = intra * function_4_vVGpd1_1(Gpd1, cellvol, volchangespeed)
   GO:0008361
   Annotation conducted by the authors Annotation by GO is correct
43. vVgpd1mRNA: gpd1mRNA => (nothing)
   modifier: cellvol
   rate = intra * function_4_vVgpd1mRNA_1(cellvol, gpd1mRNA, volchangespeed)
   GO:0008361
   Annotation conducted by the authors Annotation by GO is correct
44. vVHog1: Hog1 => (nothing)
   modifier: cellvol
   rate = intra * function_4_vVHog1_1(Hog1, cellvol, volchangespeed)
   GO:0008361
   Annotation conducted by the authors Annotation by GO is correct
45. vVos: (nothing) => cellvol
   modifiers: glycerol_e, glycerol_i, cin
   rate = intra * function_4_vVos_1(CellSurface, OsmoE, Turgor, cin, glycerol_e, glycerol_i, vV_1, vV_2, vV_R, vV_T)
   GO:0008361
   Annotation conducted by the authors Annotation by GO is correct
46. vVPfk2627a: Pfk2627a => (nothing)
   modifier: cellvol
   rate = intra * function_4_vVPfk2627a_1(Pfk2627a, cellvol, volchangespeed)
   GO:0008361
   Annotation conducted by the authors Annotation by GO is correct
47. vVPfk2627i: Pfk2627i => (nothing)
   modifier: cellvol
   rate = intra * function_4_vVPfk2627i_1(Pfk2627i, cellvol, volchangespeed)
   GO:0008361
   Annotation conducted by the authors Annotation by GO is correct
48. vVpyruvate: pyruvate => (nothing)
   modifier: cellvol
   rate = intra * function_4_vVpyruvate_1(cellvol, pyruvate, volchangespeed)
   GO:0008361
   Annotation conducted by the authors Annotation by GO is correct
49. vVStl1: Stl1 => (nothing)
   modifier: cellvol
   rate = intra * function_4_vVStl1_1(Stl1, cellvol, volchangespeed)
   GO:0008361
   Annotation conducted by the authors Annotation by GO is correct
50. vVstl1mRNA: stl1mRNA => (nothing)
   modifier: cellvol
   rate = intra * function_4_vVstl1mRNA_1(cellvol, stl1mRNA, volchangespeed)
   GO:0008361
   Annotation conducted by the authors Annotation by GO is correct
51. vVtrehalose: trehalose => (nothing)
   modifier: cellvol
   rate = intra * function_4_vVtrehalose_1(cellvol, trehalose, volchangespeed)
   GO:0008361
   Annotation conducted by the authors Annotation by GO is correct
52. vVtrioseP: trioseP => (nothing)
   modifier: cellvol
   rate = intra * function_4_vVtrioseP_1(cellvol, trioseP, volchangespeed)
   GO:0008361
   Annotation conducted by the authors Annotation by GO is correct
53. vVglyci: glycerol_i => (nothing)
   modifier: cellvol
   rate = intra * function_4_vVStl1_1_1(cellvol, glycerol_i, volchangespeed)
   GO:0008361
   Annotation conducted by the authors Annotation by GO is correct
54. vVHog1PP: Hog1PP => (nothing)
   modifier: cellvol
   rate = intra * function_4_vVtrioseP_1_1(Hog1PP, cellvol, volchangespeed)
   GO:0008361
   Annotation conducted by the authors Annotation by GO is correct

Rules and equations
- trioseP_measured = trioseP * cellvol / cellvol_init
- Hog1PP_measured = Hog1PP * cellvol / cellvol_init
- ethanol_measured = ethanol_i * cellvol / cellvol_init
- input = {0 if time < t_stress; otherwise {(time - t_stress) / 5 if time < t_stress + 5; otherwise 1}}
- Vm = cellvol + 0.00024
- CellSurface = (36 * pi)^(1 / 3) * Vm^(2 / 3)
- v11speed = kv11_1 * CellSurface * (acetate_i - kv11_2 * acetate_e)
- v13aspeed = Fps1r * kv13a_1 * CellSurface * (glycerol_i - glycerol_e)
- v12speed = kv12_1 * CellSurface * (ethanol_i - kv12_2 * ethanol_e)
- glycerol_measured = glycerol_i * cellvol / cellvol_init
- Turgor = {(-2.9) * (1 - (0.00025 - (Vm - 0.00025)) / (0.00025 - 0.00025 * 0.9)) if Vm > 0.00025 * 0.9 + 0.00025; otherwise 0}
- OsmoE = 0.355586 + parameter_97 * input
- relVM = Vm / 0.00048
- volchangespeed = vV_1 * CellSurface * (Turgor - vV_2 * vV_R * vV_T * (glycerol_e + OsmoE - (glycerol_i + cin)))
- v10speed = kv10_1 * CellSurface * (trehalose - kv10_2 * trehalose_e)
- OD = 2.94557e-09 * time^2 + 6.49182e-05 * time + 0.595608
- cellnum = (-6548240) * OD^2 + 30565100 * OD - 4727510
- kv16r_1VARIABLE = {0.444296 if time < 4800; otherwise 0.444296 * (time / 4800)^3}
- v13bspeed = glycerol_e * kv13b_1 * Stl1 / (kv13b_2 + glycerol_e)
- pyruvate_measured = pyruvate * cellvol / cellvol_init
- Gpd1_measured = Gpd1 * cellvol / cellvol_init
- trehalose_measured = trehalose * cellvol / cellvol_init
- acetate_measured = acetate_i * cellvol / cellvol_init
- gpd1mRNA_measured = gpd1mRNA * cellvol / cellvol_init
- glucose_measured = glucose_i * cellvol / cellvol_init
- stl1mRNA_measured = stl1mRNA * cellvol / cellvol_init
- F16DP_measured = F16DP * cellvol / cellvol_init
- v1speed = kv1_1 * glucose_e / (kv1_2 + glucose_e)

Functions
- function_4_v14_1(G6P, OsmoE, cellvol, kv14_1, kv14_2, kv14_3, kv14_4, kv14_5) = kv14_1 * cellvol^kv14_3 / (cellvol^kv14_3 + kv14_2) * (1 - OsmoE / (OsmoE + kv14_4)) * G6P / kv14_5 / (1 + G6P / kv14_5)
- function_4_v10Batch_1(cellnum, initcellnum, v10speed) = v10speed * cellnum / initcellnum - v10speed
- function_4_vVG6P_1(G6P, cellvol, volchangespeed) = G6P * volchangespeed / cellvol
- function_4_vVgluci_1(cellvol, glucose_i, volchangespeed) = glucose_i * volchangespeed / cellvol
- function_4_vVStl1_1(Stl1, cellvol, volchangespeed) = Stl1 * volchangespeed / cellvol
- function_4_v4_1(F26DP, G6P, kv4_1, kv4_2, kv4_3, kv4_4, kv4_5) = (kv4_2 * (1 - F26DP^kv4_5 / (F26DP + kv4_3)^kv4_5) + kv4_1 * F26DP^kv4_5 / (F26DP + kv4_3)^kv4_5) * (G6P / kv4_4)^2 / (1 + (G6P / kv4_4)^2)
- function_4_vVpyruvate_1(cellvol, pyruvate, volchangespeed) = pyruvate * volchangespeed / cellvol
- function_4_vVPfk2627a_1(Pfk2627a, cellvol, volchangespeed) = Pfk2627a * volchangespeed / cellvol
- function_4_vVstl1mRNA_1(cellvol, stl1mRNA, volchangespeed) = stl1mRNA * volchangespeed / cellvol
- function_4_v1Batch_1(cellnum, initcellnum, v1speed) = v1speed * cellnum / initcellnum - v1speed
- function_4_vVcin_1(cellvol, cin, volchangespeed) = cin * volchangespeed / cellvol
- function_4_vVos_1(CellSurface, OsmoE, Turgor, cin, glycerol_e, glycerol_i, vV_1, vV_2, vV_R, vV_T) = vV_1 * CellSurface * (Turgor - vV_2 * vV_R * vV_T * (glycerol_e + OsmoE - (glycerol_i + cin)))
- function_4_vVethanol_i_1(cellvol, ethanol_i, volchangespeed) = ethanol_i * volchangespeed / cellvol
- function_4_vVF16DP_1(F16DP, cellvol, volchangespeed) = F16DP * volchangespeed / cellvol
- function_4_vVtrioseP_1(cellvol, trioseP, volchangespeed) = trioseP * volchangespeed / cellvol
- function_4_vVPfk2627i_1(Pfk2627i, cellvol, volchangespeed) = Pfk2627i * volchangespeed / cellvol
- function_4_v13a_1(CellSurface, Fps1r, glycerol_e, glycerol_i, kDiff, kv13a_1) = kv13a_1 * CellSurface * Fps1r * (glycerol_i - kDiff * glycerol_e)
- function_4_v13b_1(Stl1, glycerol_e, kv13b_1, kv13b_2) = glycerol_e * kv13b_1 * Stl1 / (kv13b_2 + glycerol_e)
- function_4_v17f_1(AOG, Hog1PP, kv17f_1, kv17f_2, kv17f_3, kv17f_4, kv17f_6, kx1, kx2) = kv17f_1 * Hog1PP^kx1 / (Hog1PP^kx1 + kv17f_2) + kv17f_3 * AOG^kx2 / (AOG^kx2 + kv17f_4) + kv17f_6
- function_4_v18f_1(gpd1mRNA, kv18f_1) = kv18f_1 * gpd1mRNA
- function_4_v11_1(CellSurface, acetate_e, acetate_i, kv11_1, kv11_2) = kv11_1 * CellSurface * (acetate_i - kv11_2 * acetate_e)
- function_4_v20f_1(Hog1PP, kv20f_1, kv20f_2, kv20f_3, kv20f_x) = kv20f_1 * Hog1PP^kv20f_x / (Hog1PP^kv20f_x + kv20f_2) + kv20f_3
- function_4_v16f_1(Hog1, OsmoE, Vm, kv16f_1, kv16f_2, kv16f_3) = Hog1 * kv16f_1 * OsmoE * (kv16f_2 / Vm)^kv16f_3
- function_4_v21f_1(kv21f_1, stl1mRNA) = kv21f_1 * stl1mRNA
- function_4_v23f_1(AOGi, Vm, kv23f_1, kv23f_2, kv23f_3) = AOGi * kv23f_1 * (kv23f_2 / Vm)^kv23f_3
- function_4_v3_1(G6P, kv3_1, kv3_2, kv3_3, kv3_4, trehalose) = (kv3_1 * G6P / kv3_2 - kv3_3 * trehalose / kv3_4) / (1 + G6P / kv3_2 + trehalose / kv3_4)
- function_4_v13aBatch_1(cellnum, initcellnum, v13aspeed) = v13aspeed * cellnum / initcellnum - v13aspeed
- function_4_v13bBatch_1(cellnum, initcellnum, v13bspeed) = v13bspeed * cellnum / initcellnum - v13bspeed
- function_4_v12_1(CellSurface, ethanol_e, ethanol_i, kv12_1, kv12_2) = kv12_1 * CellSurface * (ethanol_i - kv12_2 * ethanol_e)
- function_4_v5_1(F16DP, kv5_1, kv5_2, kv5_3, kv5_4, trioseP) = kv5_1 * F16DP / kv5_2 / (1 + F16DP / kv5_2) - kv5_3 * trioseP / kv5_4 / (1 + trioseP / kv5_4)
- function_4_v22(Fps1r, Hog1PP, Turgor, kv22_1, kv22_2, kv22_3) = kv22_1 * (-Turgor) / (kv22_3 + -Turgor) * 1.5 * (1 - Hog1PP / (Hog1PP + kv22_2)) - kv22_1 * Fps1r
- function_4_vVtrehalose_1(cellvol, trehalose, volchangespeed) = trehalose * volchangespeed / cellvol
- function_4_vVGpd1_1(Gpd1, cellvol, volchangespeed) = Gpd1 * volchangespeed / cellvol
- function_4_vVgpd1mRNA_1(cellvol, gpd1mRNA, volchangespeed) = gpd1mRNA * volchangespeed / cellvol
- function_4_v10_1(CellSurface, kv10_1, kv10_2, trehalose, trehalose_e) = kv10_1 * CellSurface * (trehalose - kv10_2 * trehalose_e)
- function_4_v12Batch_1(cellnum, initcellnum, v12speed) = v12speed * cellnum / initcellnum - v12speed
- function_4_v11Batch_1(cellnum, initcellnum, v11speed) = v11speed * cellnum / initcellnum - v11speed
- function_4_vVHog1_1(Hog1, cellvol, volchangespeed) = Hog1 * volchangespeed / cellvol
- function_4_vVacetate_i_1(acetate_i, cellvol, volchangespeed) = acetate_i * volchangespeed / cellvol
- Henri_Michaelis_Menten__irreversible__1(glucose_e, kv1_1, kv1_2) = kv1_1 * glucose_e / (kv1_2 + glucose_e)
- function_4_v6_1_1(Gpd1, kv6_1, kv6_2, kv6_3, trioseP) = trioseP^kv6_3 * kv6_1 * Gpd1 / (kv6_2 + trioseP^kv6_3)
- function_4_v6b_1_1(kv6b_4, kv6b_5, kv6b_x, trioseP) = kv6b_x * kv6b_4 * trioseP^2 / kv6b_5 / (1 + trioseP^2 / kv6b_5)
- function_4_vVStl1_1_1(cellvol, glycerol_i, volchangespeed) = glycerol_i * volchangespeed / cellvol
- function_4_vVtrioseP_1_1(Hog1PP, cellvol, volchangespeed) = Hog1PP * volchangespeed / cellvol
- Henri_Michaelis_Menten__irreversible__2__1(glucose_i, kv2_1, kv2_2) = kv2_1 * glucose_i / (kv2_2 + glucose_i)
- Henri_Michaelis_Menten__irreversible__3__1(kv7_1, kv7_2, trioseP) = kv7_1 * trioseP / (kv7_2 + trioseP)
- Henri_Michaelis_Menten__irreversible__4__1(kv8_1, kv8_2, pyruvate) = kv8_1 * pyruvate / (kv8_2 + pyruvate)
- Henri_Michaelis_Menten__irreversible__5__1(kv9_1, kv9_2, pyruvate) = kv9_1 * pyruvate / (kv9_2 + pyruvate)

Parameters
cellvol_init = 0.00024; kv19f_1 = 0.299127; kv19r_1 = 0.0605655; kv17f_1 = 0.000411446; kv17f_3 = 0.421394; kv17f_6 = 7.85767e-09; parameter_97 = 0.8; vV_1 = 3.56294e-05; vV_2 = 0.00116532; vV_R = 8.314; vV_T = 298.5; t_stress = 3600
kv1_1 = 5.05249e-06; kv1_2 = 0.899814; initcellnum = 6.95472e+06; kv2_1 = 0.00303855; kv2_2 = 0.40864; kv3_1 = 6.17387e-06; kv3_2 = 0.81114; kv3_3 = 0.000737808; kv3_4 = 0.166996; kv4_1 = 0.0628885; kv4_2 = 0.00230714; kv4_3 = 0.00171631
kv4_4 = 2.67143; kv4_5 = 0.583865; kv5_1 = 0.00383315; kv5_2 = 1.74463; kv5_3 = 0.00656128; kv5_4 = 1.13994; kv6_1 = 0.0118992; kv6_2 = 0.230864; kv6_3 = 1.76504; kv6b_1 = 0.859104; kv6b_2 = 0.0307535; kv6b_3 = 1.20045
kv6b_4 = 4.61918e-05; kv6b_5 = 0.292627; kv7_1 = 0.00983997; kv7_2 = 0.317879; kv8_1 = 0.0135676; kv8_2 = 1.50827; kv9_1 = 0.214937; kv9_2 = 0.923665; kv16f_1 = 0.156118; kv16f_2 = 0.000452424; kv16f_3 = 14.9448; kv16r_1 = 0.588072
kv15f_1 = 4.99507e-05; kv15f_2 = 6.95877; kv15r_1 = 1.84829e-07; kv15r_2 = 3.3187e-05; kv17f_2 = 0.547886; kv17f_4 = 6.86959e-10; kv17f_5 = 18.9989; kv17r_1 = 0.00151498; kv18f_1 = 0.00646553; kv18r_1 = 0.000132549; kv20f_1 = 9.81887e-05; kv20f_2 = 0.0167845
kv20f_3 = 4.05843e-06; kv20f_x = 1.55858; kv20r_1 = 0.000705933; kv21f_1 = 0.00121673; kv21r_1 = 0.000214247; kv23f_1 = 8.80535e-06; kv23f_2 = 0.00051235; kv23f_3 = 6.95727; kv23r_1 = 0.000209875; kv22_1 = 8.0075; kv22_2 = 0.0215179; kv22_3 = 0.0554729
kv14_1 = 0.808051; kv14_2 = 6.05922e-06; kv14_3 = 2.05157; kv14_4 = 0.420621; kv14_5 = 1.23049; kv10_1 = 1.83291e-07; kv10_2 = 4.26512; kv11_1 = 3.2863e-06; kv11_2 = 1.17279; kv12_1 = 1.00927e-05; kv12_2 = 0.148586; kv13a_1 = 6.28899e-06
kv13b_1 = 1.27001e-07; kv13b_2 = 3.69196e-07; kx1 = 1.97771; kx2 = 5.37171; kv22_4_Hog1A = 1.25187; v = 1; kv22_Hog1D_t = 5536; kv22_Hog1D_fT = 0.0256901; kv22_Hog1D_d = 0.000294357; v15f_v = 1; v15r_v = 1; v19r_v = 1
quantity = 0; kv6b_x = 28.5